Organism: Clostridium scindens ATCC 35704
Source: RegPrecise 3
Regulator type: RNA regulatory element
Size: 1 genes in 1 operons
Method: comparative genomics reconstruction; positions are relative to the first gene's start codon

Regulated operons:
Operon guaD
  Element: AAAAATGAAATAACT... at -139 (score 43)
  guaD (CLOSCI_02894): Guanine deaminase (EC 3.5.4.3)

Regulon: Purine regulon
Biological process: Purine metabolism
Effector: Adenine; Guanine
Regulator family: RF00167
Regulog: Purine - Clostridiaceae
